Possible Homo sapiens genes, matched automatically to the figure's text: ATR, RAD17, H2AX, TOPBP1, TIPIN, ATM, INO80, BLM, DSE, MRE11, RAD52, RAD51

Caption: Key proteins and pathways in the replication stress response network. Black arrows/bars indicate activation/suppression pathways or interactions between proteins; red arrows indicate some of the known phosphorylation events by indicated PIKs. Note that several proteins, such as RPA and ATR, have roles in more than one pathway in this network.
Paper: More forks on the road to replication stress recovery. Chris Allen, et al. J Mol Cell Biol. 2011 Feb;3(1):4-12. PMC3030971, F1
Pathway figure: Key proteins and pathways in the replication stress response network
